Pathway figure: New View into the Regulation of Purine Metabolism – The Purinosome
Paper: A New View into the Regulation of Purine Metabolism – The Purinosome. Anthony M. Pedley, et al. Trends Biochem Sci. ;42(2):141-154. PMC5272809, F2
Possible Homo sapiens genes, matched automatically to the figure's text: GART, PPAT, PAICS, ADSL, ATIC

Caption: While the exact triggers for purinosome formation are not known, diffusion and protein-protein interaction studies have provided insight into how purinosomes may assemble in cells under purine-depleted growth conditions. (B) The first three enzymes in the de novo purine biosynthetic pathway (PPAT, GART, and FGAMS) form the core of the purinosome and assemble first before secondary complexes of [PAICS·ADSL] and [ATIC] interact with the core. (C) Several proteomic studies have uncovered interactions between the enzymes in the de novo purine biosynthetic pathway [, -]. Captured here is the oligomeric state of the active form of each enzyme in the de novo purine biosynthetic pathway and those protein-protein interactions reported between them where the interaction strength (edge thickness) corresponds to the number of studies referencing the interaction. Downstream enzymes of IMP, IMPDH and ADSS, were also shown to be part of the purinosome; however, no protein-protein interactions between these enzymes and the de novo purine biosynthetic enzymes have been reported []. Likewise, Hsp90 and CK2 have been demonstrated to influence purinosome formation in cells by unknown mechanisms [, ].
